Organism: Bacillus licheniformis (strain ATCC 14580 / DSM 13 / JCM 2505 / CCUG 7422 / NBRC 12200 / NCIMB 9375 / NCTC 10341 / NRRL NRS-1264 / Gibson 46)

Sub-pathway: D-glyceraldehyde 3-phosphate and acetaldehyde from 2-deoxy-alpha-D-ribose 1-phosphate
Step 1 of 2: Phosphopentomutase, gene deoB (BLi02500), UniProt Q65HT9, EC 5.4.2.7
  2-deoxy-alpha-D-ribose 1-phosphate = 2-deoxy-D-ribose 5-phosphate [RHEA:27658]
  alpha-D-ribose 1-phosphate = D-ribose 5-phosphate [RHEA:18793]
  Cofactors: Mn(2+)
  Location: Cytoplasm
  Evidence for the pathway: by sequence model
Step 2 of 2: Deoxyribose-phosphate aldolase 1, gene deoC1 (BLi02734), UniProt Q65H59, EC 4.1.2.4
  2-deoxy-D-ribose 5-phosphate = D-glyceraldehyde 3-phosphate + acetaldehyde [RHEA:12821]
  Location: Cytoplasm
  Function: Catalyzes a reversible aldol reaction between acetaldehyde and D-glyceraldehyde 3-phosphate to generate 2-deoxy-D-ribose 5-phosphate.
  Evidence for the pathway: by sequence model
Step 2 of 2: Deoxyribose-phosphate aldolase 2, gene deoC2 (BLi04229), UniProt Q65D22, EC 4.1.2.4
  2-deoxy-D-ribose 5-phosphate = D-glyceraldehyde 3-phosphate + acetaldehyde [RHEA:12821]
  Location: Cytoplasm
  Function: Catalyzes a reversible aldol reaction between acetaldehyde and D-glyceraldehyde 3-phosphate to generate 2-deoxy-D-ribose 5-phosphate.
  Evidence for the pathway: by sequence model

Pathway: 2-deoxy-D-ribose 1-phosphate degradation (carbohydrate degradation) in Bacillus licheniformis (strain ATCC 14580 / DSM 13 / JCM 2505 / CCUG 7422 / NBRC 12200 / NCIMB 9375 / NCTC 10341 / NRRL NRS-1264 / Gibson 46).
